Malonyl-CoA biosynthesis in Glaesserella parasuis serovar 5 (strain SH0165) (Haemophilus parasuis)

Class: Lipid metabolism

Sub-pathway: malonyl-CoA from acetyl-CoA
Step 1 of 1: Acetyl-coenzyme A carboxylase carboxyl transferase subunit alpha, gene accA (HAPS_2088), UniProt B8F892, EC 2.1.3.15
  N(6)-carboxybiotinyl-L-lysyl-[protein] + acetyl-CoA = N(6)-biotinyl-L-lysyl-[protein] + malonyl-CoA [RHEA:54728]
  Location: Cytoplasm
  Function: Component of the acetyl coenzyme A carboxylase (ACC) complex. First, biotin carboxylase catalyzes the carboxylation of biotin on its carrier protein (BCCP) and then the CO(2) group is transferred by the carboxyltransferase to acetyl-CoA to form malonyl-CoA.
  Evidence for the pathway: by sequence model
